Bottom-up synthetic biology approach for improving the efficiency of menaquinone-7 synthesis in Bacillus subtilis
Bottom-up synthetic biology approach for improving the efficiency of menaquinone-7 synthesis in Bacillus subtilis. Xiumin Ding, et al. Microb Cell Fact. 2022;21:101. PMC9148487, F1

Pathways of MK-7 synthesis in B. subtilis 168. MK-7 biosynthesis is a complex process involving multiple metabolic pathways, such as glycerol uptake pathway, the EMP pathway, the SA pathway, the MEP pathway, the PPP pathway, the TCA cycle, and the MK-7 pathway
